3-deoxy-manno-octulosonate cytidylyltransferase
Rhea reaction RHEA:23448 (part 2 of 2)

Enzyme classification: EC 2.7.7.38, 3-deoxy-manno-octulosonate cytidylyltransferase
Equation: 3-deoxy-alpha-D-manno-oct-2-ulosonate + CTP = CMP-3-deoxy-beta-D-manno-octulosonate + diphosphate
Left side:
- 3-deoxy-alpha-D-manno-oct-2-ulosonate [3-deoxy-α-D-manno-oct-2-ulosonate]: CHEBI:85986; formula C8H13O8, charge -1; SMILES O=C([O-])[C@@]1(O)C[C@@H](O)[C@@H](O)[C@@H]([C@H](O)CO)O1
- CTP [CTP(4−)]: CHEBI:37563; formula C9H12N3O14P3, charge -4; SMILES Nc1ccn([C@@H]2O[C@H](COP(=O)([O-])OP(=O)([O-])OP(=O)([O-])[O-])[C@@H](O)[C@H]2O)c(=O)n1
Right side:
- CMP-3-deoxy-beta-D-manno-octulosonate [CMP-3-deoxy-β-D-manno-octulosonate(2−)]: CHEBI:85987; formula C17H24N3O15P, charge -2; SMILES Nc1ccn([C@@H]2O[C@H](COP(=O)([O-])O[C@@]3(C(=O)[O-])C[C@@H](O)[C@@H](O)[C@@H]([C@H](O)CO)O3)[C@@H](O)[C@H]2O)c(=O)n1
- diphosphate [diphosphate(3−)]: CHEBI:33019; formula HO7P2, charge -3; SMILES O=P([O-])([O-])OP(=O)([O-])O
Reaction SMILES (left to right): [H][C@]1([C@H](O)CO)O[C@@](O)(C(=O)[O-])C[C@@H](O)[C@H]1O.NC1=NC(=O)N([C@@H]2O[C@H](COP(=O)([O-])OP(=O)([O-])OP(=O)([O-])[O-])[C@@H](O)[C@H]2O)C=C1>>[H][C@]1([C@H](O)CO)O[C@](OP(=O)([O-])OC[C@H]2O[C@@H](N3C=CC(N)=NC3=O)[C@H](O)[C@@H]2O)(C(=O)[O-])C[C@@H](O)[C@H]1O.O=P([O-])([O-])OP(=O)([O-])O
Status: approved, chemically balanced.
Gene Ontology function: GO:0008690 3-deoxy-manno-octulosonate cytidylyltransferase activity
Cross-references: EcoCyc CPM-KDOSYNTH-RXN; MetaCyc CPM-KDOSYNTH-RXN; KEGG R03351

- Klebsiella variicola (strain 342) (Klebsiella pneumoniae): kdsB, 3-deoxy-manno-octulosonate cytidylyltransferase (B5XY79; by sequence model)
- Koribacter versatilis (strain Ellin345): kdsB, 3-deoxy-manno-octulosonate cytidylyltransferase (Q1IU72; by sequence model)
- Lawsonia intracellularis (strain PHE/MN1-00): kdsB, 3-deoxy-manno-octulosonate cytidylyltransferase (Q1MPN4; by sequence model)
- Legionella pneumophila (strain Corby): kdsB, 3-deoxy-manno-octulosonate cytidylyltransferase (A5ID77; by sequence model)
- Legionella pneumophila (strain Lens): kdsB, 3-deoxy-manno-octulosonate cytidylyltransferase (Q5WVD2; by sequence model)
- Legionella pneumophila (strain Paris): kdsB, 3-deoxy-manno-octulosonate cytidylyltransferase (Q5X3Y7; by sequence model)
- Legionella pneumophila subsp. pneumophila (strain Philadelphia 1 / ATCC 33152 / DSM 7513): kdsB, 3-deoxy-manno-octulosonate cytidylyltransferase (Q5ZU88; by sequence model)
- Leptospira biflexa serovar Patoc (strain Patoc 1 / ATCC 23582 / Paris): kdsB, 3-deoxy-manno-octulosonate cytidylyltransferase (B0SK97; by sequence model)
- Leptospira biflexa serovar Patoc (strain Patoc 1 / Ames): kdsB, 3-deoxy-manno-octulosonate cytidylyltransferase (B0SA58; by sequence model)
- Leptospira borgpetersenii serovar Hardjo-bovis (strain JB197): kdsB, 3-deoxy-manno-octulosonate cytidylyltransferase (Q04VK9; by sequence model)
- Leptospira borgpetersenii serovar Hardjo-bovis (strain L550): kdsB, 3-deoxy-manno-octulosonate cytidylyltransferase (Q04XW6; by sequence model)
- Leptospira interrogans serogroup Icterohaemorrhagiae serovar Lai (strain 56601): kdsB, 3-deoxy-manno-octulosonate cytidylyltransferase (Q8F0C3; by sequence model)
- Leptospira interrogans serogroup Icterohaemorrhagiae serovar copenhageni (strain Fiocruz L1-130): kdsB, 3-deoxy-manno-octulosonate cytidylyltransferase (Q72UN2; by sequence model)
- Leptothrix cholodnii (strain ATCC 51168 / LMG 8142 / SP-6) (Leptothrix discophora (strain SP-6)): kdsB, 3-deoxy-manno-octulosonate cytidylyltransferase (B1Y6I6; by sequence model)
- Mannheimia succiniciproducens (strain KCTC 0769BP / MBEL55E): kdsB, 3-deoxy-manno-octulosonate cytidylyltransferase (Q65U18; by sequence model)
- Maricaulis maris (strain MCS10) (Caulobacter maris): kdsB, 3-deoxy-manno-octulosonate cytidylyltransferase (Q0AST1; by sequence model)
- Marinobacter nauticus (strain ATCC 700491 / DSM 11845 / VT8) (Marinobacter aquaeolei): kdsB, 3-deoxy-manno-octulosonate cytidylyltransferase (A1U1F3; by sequence model)
- Marinomonas sp. (strain MWYL1): kdsB, 3-deoxy-manno-octulosonate cytidylyltransferase (A6VUC8; by sequence model)
- Mesorhizobium japonicum (strain LMG 29417 / CECT 9101 / MAFF 303099) (Mesorhizobium loti (strain MAFF 303099)): kdsB, 3-deoxy-manno-octulosonate cytidylyltransferase (Q98BN3; by sequence model)
- Methylibium petroleiphilum (strain ATCC BAA-1232 / LMG 22953 / PM1): kdsB, 3-deoxy-manno-octulosonate cytidylyltransferase (A2SIQ3; by sequence model)
- Methylobacillus flagellatus (strain ATCC 51484 / DSM 6875 / VKM B-1610 / KT): kdsB, 3-deoxy-manno-octulosonate cytidylyltransferase (Q1GZI3; by sequence model)
- Methylobacterium nodulans (strain LMG 21967 / CNCM I-2342 / ORS 2060): kdsB, 3-deoxy-manno-octulosonate cytidylyltransferase (B8ICG5; by sequence model)
- Methylobacterium radiotolerans (strain ATCC 27329 / DSM 1819 / JCM 2831 / NBRC 15690 / NCIMB 10815 / 0-1): kdsB, 3-deoxy-manno-octulosonate cytidylyltransferase (B1LVX5; by sequence model)
- Methylobacterium sp. (strain 4-46): kdsB, 3-deoxy-manno-octulosonate cytidylyltransferase (B0UNK9; by sequence model)
- Methylococcus capsulatus (strain ATCC 33009 / NCIMB 11132 / Bath): kdsB, 3-deoxy-manno-octulosonate cytidylyltransferase (Q60B47; by sequence model)
- Methylorubrum extorquens (strain CM4 / NCIMB 13688) (Methylobacterium extorquens): kdsB, 3-deoxy-manno-octulosonate cytidylyltransferase (B7L043; by sequence model)
- Methylorubrum extorquens (strain PA1) (Methylobacterium extorquens): kdsB, 3-deoxy-manno-octulosonate cytidylyltransferase (A9VZK8; by sequence model)
- Methylorubrum populi (strain ATCC BAA-705 / NCIMB 13946 / BJ001) (Methylobacterium populi): kdsB, 3-deoxy-manno-octulosonate cytidylyltransferase (B1ZJ23; by sequence model)
- Myxococcus xanthus (strain DK1622): kdsB, 3-deoxy-manno-octulosonate cytidylyltransferase (Q1DDB3; by sequence model)
- Neisseria gonorrhoeae (strain ATCC 700825 / FA 1090): kdsB, 3-deoxy-manno-octulosonate cytidylyltransferase (Q5F9Y9; by sequence model)
- Neisseria gonorrhoeae (strain NCCP11945): kdsB, 3-deoxy-manno-octulosonate cytidylyltransferase (B4RJR9; by sequence model)
- Neisseria meningitidis serogroup A / serotype 4A (strain DSM 15465 / Z2491): kdsB, 3-deoxy-manno-octulosonate cytidylyltransferase (A1IQS6; by sequence model)
- Neisseria meningitidis serogroup B (strain ATCC BAA-335 / MC58): kdsB, 3-deoxy-manno-octulosonate cytidylyltransferase (Q9K0D6; by sequence model)
- Neisseria meningitidis serogroup C (strain 053442): kdsB, 3-deoxy-manno-octulosonate cytidylyltransferase (A9M2V7; by sequence model)
- Neisseria meningitidis serogroup C / serotype 2a (strain ATCC 700532 / DSM 15464 / FAM18): kdsB, 3-deoxy-manno-octulosonate cytidylyltransferase (A1KST6; by sequence model)
- Nitratidesulfovibrio vulgaris (strain ATCC 29579 / DSM 644 / CCUG 34227 / NCIMB 8303 / VKM B-1760 / Hildenborough) (Desulfovibrio vulgaris): kdsB, 3-deoxy-manno-octulosonate cytidylyltransferase (Q726J3; by sequence model)
- Nitratidesulfovibrio vulgaris (strain DP4) (Desulfovibrio vulgaris): kdsB, 3-deoxy-manno-octulosonate cytidylyltransferase (A1VA25; by sequence model)
- Nitratidesulfovibrio vulgaris (strain DSM 19637 / Miyazaki F) (Desulfovibrio vulgaris): kdsB, 3-deoxy-manno-octulosonate cytidylyltransferase (B8DIL4; by sequence model)
- Nitratiruptor sp. (strain SB155-2): kdsB, 3-deoxy-manno-octulosonate cytidylyltransferase (A6Q3P4; by sequence model)
- Nitrobacter hamburgensis (strain DSM 10229 / NCIMB 13809 / X14): kdsB, 3-deoxy-manno-octulosonate cytidylyltransferase (Q1QR80; by sequence model)
- Nitrobacter winogradskyi (strain ATCC 25391 / DSM 10237 / CIP 104748 / NCIMB 11846 / Nb-255): kdsB, 3-deoxy-manno-octulosonate cytidylyltransferase (Q3SVY8; by sequence model)
- Nitrosococcus oceani (strain ATCC 19707 / BCRC 17464 / JCM 30415 / NCIMB 11848 / C-107): kdsB, 3-deoxy-manno-octulosonate cytidylyltransferase (Q3J7B0; by sequence model)
- Oleidesulfovibrio alaskensis (strain ATCC BAA-1058 / DSM 17464 / G20) (Desulfovibrio alaskensis): kdsB, 3-deoxy-manno-octulosonate cytidylyltransferase (Q30V56; by sequence model)
- Parabacteroides distasonis (strain ATCC 8503 / DSM 20701 / CIP 104284 / JCM 5825 / NCTC 11152): kdsB, 3-deoxy-manno-octulosonate cytidylyltransferase (A6L9D4; by sequence model)
- Paraburkholderia phymatum (strain DSM 17167 / CIP 108236 / LMG 21445 / STM815) (Burkholderia phymatum): kdsB, 3-deoxy-manno-octulosonate cytidylyltransferase (B2JDV2; by sequence model)
- Paraburkholderia phytofirmans (strain DSM 17436 / LMG 22146 / PsJN) (Burkholderia phytofirmans): kdsB1, 3-deoxy-manno-octulosonate cytidylyltransferase 1 (B2T6M3; by sequence model); kdsB2, 3-deoxy-manno-octulosonate cytidylyltransferase 2 (B2TAY9; by sequence model)
- Paraburkholderia xenovorans (strain LB400): kdsB, 3-deoxy-manno-octulosonate cytidylyltransferase (Q13UR9; by sequence model)
- Paracidovorax citrulli (strain AAC00-1) (Acidovorax citrulli): kdsB, 3-deoxy-manno-octulosonate cytidylyltransferase (A1TQ97; by sequence model)
- Paramagnetospirillum magneticum (strain ATCC 700264 / AMB-1) (Magnetospirillum magneticum): kdsB, 3-deoxy-manno-octulosonate cytidylyltransferase (Q2VZK3; by sequence model)
- Parvibaculum lavamentivorans (strain DS-1 / DSM 13023 / NCIMB 13966): kdsB, 3-deoxy-manno-octulosonate cytidylyltransferase (A7HPP1; by sequence model)
- Pasteurella multocida (strain Pm70): kdsB, 3-deoxy-manno-octulosonate cytidylyltransferase (P57883; by sequence model)
- Pectobacterium atrosepticum (strain SCRI 1043 / ATCC BAA-672) (Erwinia carotovora subsp. atroseptica): kdsB, 3-deoxy-manno-octulosonate cytidylyltransferase (Q6D440; by sequence model)
- Pectobacterium carotovorum subsp. carotovorum (strain PC1): kdsB, 3-deoxy-manno-octulosonate cytidylyltransferase (C6DFA4; by sequence model)
- Pelobacter propionicus (strain DSM 2379 / NBRC 103807 / OttBd1): kdsB, 3-deoxy-manno-octulosonate cytidylyltransferase (A1APF8; by sequence model)
- Pelodictyon phaeoclathratiforme (strain DSM 5477 / BU-1): kdsB, 3-deoxy-manno-octulosonate cytidylyltransferase (B4SES6; by sequence model)
- Phocaeicola vulgatus (strain ATCC 8482 / DSM 1447 / JCM 5826 / CCUG 4940 / NBRC 14291 / NCTC 11154) (Bacteroides vulgatus): kdsB, 3-deoxy-manno-octulosonate cytidylyltransferase (A6L5J0; by sequence model)
- Photobacterium profundum (strain SS9): kdsB, 3-deoxy-manno-octulosonate cytidylyltransferase (Q6LPK9; by sequence model)
- Photorhabdus laumondii subsp. laumondii (strain DSM 15139 / CIP 105565 / TT01) (Photorhabdus luminescens subsp. laumondii): kdsB, 3-deoxy-manno-octulosonate cytidylyltransferase (Q7N6C2; by sequence model)
- Polaromonas naphthalenivorans (strain CJ2): kdsB, 3-deoxy-manno-octulosonate cytidylyltransferase (A1VNK3; by sequence model)
- Polaromonas sp. (strain JS666 / ATCC BAA-500): kdsB, 3-deoxy-manno-octulosonate cytidylyltransferase (Q129C7; by sequence model)
- Polynucleobacter asymbioticus (strain DSM 18221 / CIP 109841 / QLW-P1DMWA-1) (Polynucleobacter necessarius subsp. asymbioticus): kdsB, 3-deoxy-manno-octulosonate cytidylyltransferase (A4SVI9; by sequence model)
- Polynucleobacter necessarius subsp. necessarius (strain STIR1): kdsB, 3-deoxy-manno-octulosonate cytidylyltransferase (B1XTC6; by sequence model)
- Porphyromonas gingivalis (strain ATCC 33277 / DSM 20709 / CIP 103683 / JCM 12257 / NCTC 11834 / 2561): kdsB, 3-deoxy-manno-octulosonate cytidylyltransferase (B2RLM4; by sequence model)
- Porphyromonas gingivalis (strain ATCC BAA-308 / W83): kdsB, 3-deoxy-manno-octulosonate cytidylyltransferase (Q7MTW6; by sequence model)
- Prosthecochloris aestuarii (strain DSM 271 / SK 413): kdsB, 3-deoxy-manno-octulosonate cytidylyltransferase (B4S4I2; by sequence model)
- Proteus mirabilis (strain HI4320): kdsB, 3-deoxy-manno-octulosonate cytidylyltransferase (B4ET34; by sequence model)
- Protochlamydia amoebophila (strain UWE25): kdsB, 3-deoxy-manno-octulosonate cytidylyltransferase (Q6MD00; by sequence model)
- Pseudoalteromonas atlantica (strain T6c / ATCC BAA-1087): kdsB, 3-deoxy-manno-octulosonate cytidylyltransferase (Q15UY4; by sequence model)
- Pseudoalteromonas translucida (strain TAC 125): kdsB, 3-deoxy-manno-octulosonate cytidylyltransferase (Q3IGX8; by sequence model)
- Pseudomonas aeruginosa (strain ATCC 15692 / DSM 22644 / CIP 104116 / JCM 14847 / LMG 12228 / 1C / PRS 101 / PAO1): kdsB, 3-deoxy-manno-octulosonate cytidylyltransferase (Q9HZM5; by sequence model)
- Pseudomonas aeruginosa (strain LESB58): kdsB, 3-deoxy-manno-octulosonate cytidylyltransferase (B7V149; by sequence model)
- Pseudomonas aeruginosa (strain UCBPP-PA14): kdsB, 3-deoxy-manno-octulosonate cytidylyltransferase (Q02PE2; by sequence model)
- Pseudomonas entomophila (strain DSM 28517 / CCUG 61470 / CECT 7985 / L48): kdsB, 3-deoxy-manno-octulosonate cytidylyltransferase (Q1ICZ9; by sequence model)
- Pseudomonas fluorescens (strain ATCC BAA-477 / NRRL B-23932 / Pf-5): kdsB, 3-deoxy-manno-octulosonate cytidylyltransferase (Q4KFT3; by sequence model)
- Pseudomonas fluorescens (strain Pf0-1): kdsB, 3-deoxy-manno-octulosonate cytidylyltransferase (Q3K8J4; by sequence model)
- Pseudomonas fluorescens (strain SBW25): kdsB, 3-deoxy-manno-octulosonate cytidylyltransferase (C3JY27; by sequence model)
- Pseudomonas paraeruginosa (strain DSM 24068 / PA7) (Pseudomonas aeruginosa (strain PA7)): kdsB, 3-deoxy-manno-octulosonate cytidylyltransferase (A6V3B9; by sequence model)
- Pseudomonas putida (strain ATCC 47054 / DSM 6125 / CFBP 8728 / NCIMB 11950 / KT2440): kdsB, 3-deoxy-manno-octulosonate cytidylyltransferase (Q88LM7; by sequence model)
- Pseudomonas putida (strain GB-1): kdsB, 3-deoxy-manno-octulosonate cytidylyltransferase (B0KF43; by sequence model)
- Pseudomonas putida (strain W619): kdsB, 3-deoxy-manno-octulosonate cytidylyltransferase (B1J508; by sequence model)
- Pseudomonas savastanoi pv. phaseolicola (strain 1448A / Race 6) (Pseudomonas syringae pv. phaseolicola (strain 1448A / Race 6)): kdsB, 3-deoxy-manno-octulosonate cytidylyltransferase (Q48L52; by sequence model)
- Pseudomonas syringae pv. syringae (strain B728a): kdsB, 3-deoxy-manno-octulosonate cytidylyltransferase (Q4ZVY8; by sequence model)
- Pseudomonas syringae pv. tomato (strain ATCC BAA-871 / DC3000): kdsB, 3-deoxy-manno-octulosonate cytidylyltransferase (Q87YF7; by sequence model)
- Psychrobacter arcticus (strain DSM 17307 / VKM B-2377 / 273-4): kdsB, 3-deoxy-manno-octulosonate cytidylyltransferase (Q4FS44; by sequence model)
- Psychrobacter cryohalolentis (strain ATCC BAA-1226 / DSM 17306 / VKM B-2378 / K5): kdsB, 3-deoxy-manno-octulosonate cytidylyltransferase (Q1QBV8; by sequence model)
- Psychrobacter sp. (strain PRwf-1): kdsB, 3-deoxy-manno-octulosonate cytidylyltransferase (A5WF97; by sequence model)
- Psychromonas ingrahamii (strain DSM 17664 / CCUG 51855 / 37): kdsB, 3-deoxy-manno-octulosonate cytidylyltransferase (A1STD0; by sequence model)
- Ralstonia nicotianae (strain ATCC BAA-1114 / GMI1000) (Ralstonia solanacearum): kdsB, 3-deoxy-manno-octulosonate cytidylyltransferase (Q8XWE2; by sequence model)
- Ralstonia pickettii (strain 12J): kdsB, 3-deoxy-manno-octulosonate cytidylyltransferase (B2UB84; by sequence model)
- Rhizobium etli (strain ATCC 51251 / DSM 11541 / JCM 21823 / NBRC 15573 / CFN 42): kdsB, 3-deoxy-manno-octulosonate cytidylyltransferase (Q2KDX9; by sequence model)
- Rhizobium etli (strain CIAT 652): kdsB, 3-deoxy-manno-octulosonate cytidylyltransferase (B3PXG0; by sequence model)
- Rhizobium johnstonii (strain DSM 114642 / LMG 32736 / 3841) (Rhizobium leguminosarum bv. viciae): kdsB, 3-deoxy-manno-octulosonate cytidylyltransferase (Q1MN23; by sequence model)
- Rhizobium leguminosarum bv. trifolii (strain WSM2304): kdsB, 3-deoxy-manno-octulosonate cytidylyltransferase (B5ZWP0; by sequence model)
- Rhizobium meliloti (strain 1021) (Ensifer meliloti) (Sinorhizobium meliloti): kdsB, 3-deoxy-manno-octulosonate cytidylyltransferase (Q92SX6; by sequence model)
- Rhizobium rhizogenes (strain K84 / ATCC BAA-868) (Agrobacterium radiobacter): kdsB, 3-deoxy-manno-octulosonate cytidylyltransferase (B9JGV0; by sequence model)
- Rhodopirellula baltica (strain DSM 10527 / NCIMB 13988 / SH1): kdsB, 3-deoxy-manno-octulosonate cytidylyltransferase (Q7UI86; by sequence model)
- Rhodopseudomonas palustris (strain ATCC BAA-98 / CGA009): kdsB, 3-deoxy-manno-octulosonate cytidylyltransferase (Q6N3J9; by sequence model)
- Rhodopseudomonas palustris (strain BisA53): kdsB, 3-deoxy-manno-octulosonate cytidylyltransferase (Q07K36; by sequence model)
- Rhodopseudomonas palustris (strain BisB18): kdsB, 3-deoxy-manno-octulosonate cytidylyltransferase (Q210C0; by sequence model)
- Rhodopseudomonas palustris (strain BisB5): kdsB, 3-deoxy-manno-octulosonate cytidylyltransferase (Q133H9; by sequence model)
- Rhodopseudomonas palustris (strain HaA2): kdsB, 3-deoxy-manno-octulosonate cytidylyltransferase (Q2IZ84; by sequence model)
- Rhodopseudomonas palustris (strain TIE-1): kdsB, 3-deoxy-manno-octulosonate cytidylyltransferase (B3QGN5; by sequence model)
- Rhodospirillum centenum (strain ATCC 51521 / SW): kdsB, 3-deoxy-manno-octulosonate cytidylyltransferase (B6IWU1; by sequence model)
- Rhodospirillum rubrum (strain ATCC 11170 / ATH 1.1.1 / DSM 467 / LMG 4362 / NCIMB 8255 / S1): kdsB, 3-deoxy-manno-octulosonate cytidylyltransferase (Q2RPI7; by sequence model)
- Rickettsia africae (strain ESF-5): kdsB, 3-deoxy-manno-octulosonate cytidylyltransferase (C3PN96; by sequence model)
- Rickettsia akari (strain Hartford): kdsB, 3-deoxy-manno-octulosonate cytidylyltransferase (A8GN86; by sequence model)
- Rickettsia bellii (strain OSU 85-389): kdsB, 3-deoxy-manno-octulosonate cytidylyltransferase (A8GW69; by sequence model)
- Rickettsia bellii (strain RML369-C): kdsB, 3-deoxy-manno-octulosonate cytidylyltransferase (Q1RHU5; by sequence model)
- Rickettsia canadensis (strain McKiel): kdsB, 3-deoxy-manno-octulosonate cytidylyltransferase (A8EZ55; by sequence model)
- Rickettsia conorii (strain ATCC VR-613 / Malish 7): kdsB, 3-deoxy-manno-octulosonate cytidylyltransferase (Q92I96; by sequence model)
- Rickettsia felis (strain ATCC VR-1525 / URRWXCal2) (Rickettsia azadi): kdsB, 3-deoxy-manno-octulosonate cytidylyltransferase (Q4ULX8; by sequence model)
- Rickettsia massiliae (strain Mtu5): kdsB, 3-deoxy-manno-octulosonate cytidylyltransferase (A8F1E9; by sequence model)
- Rickettsia peacockii (strain Rustic): kdsB, 3-deoxy-manno-octulosonate cytidylyltransferase (C4K2D9; by sequence model)
- Rickettsia prowazekii (strain Madrid E): kdsB, 3-deoxy-manno-octulosonate cytidylyltransferase (Q9ZDF0; by sequence model)
- Rickettsia rickettsii (strain Iowa): kdsB, 3-deoxy-manno-octulosonate cytidylyltransferase (B0BXB4; by sequence model)
- Rickettsia rickettsii (strain Sheila Smith): kdsB, 3-deoxy-manno-octulosonate cytidylyltransferase (A8GRV7; by sequence model)
- Rickettsia typhi (strain ATCC VR-144 / Wilmington): kdsB, 3-deoxy-manno-octulosonate cytidylyltransferase (Q68WZ5; by sequence model)
- Ruthia magnifica subsp. Calyptogena magnifica: kdsB, 3-deoxy-manno-octulosonate cytidylyltransferase (A1AXA1; by sequence model)
- Saccharophagus degradans (strain 2-40 / ATCC 43961 / DSM 17024): kdsB, 3-deoxy-manno-octulosonate cytidylyltransferase (Q21J11; by sequence model)
- Salmonella agona (strain SL483): kdsB, 3-deoxy-manno-octulosonate cytidylyltransferase (B5F1S0; by sequence model)
- Salmonella arizonae (strain ATCC BAA-731 / CDC346-86 / RSK2980): kdsB, 3-deoxy-manno-octulosonate cytidylyltransferase (A9MHW5; by sequence model)
- Salmonella choleraesuis (strain SC-B67): kdsB, 3-deoxy-manno-octulosonate cytidylyltransferase (Q57R10; by sequence model)
- Salmonella dublin (strain CT_02021853): kdsB, 3-deoxy-manno-octulosonate cytidylyltransferase (B5FQ61; by sequence model)
- Salmonella enteritidis PT4 (strain P125109): kdsB, 3-deoxy-manno-octulosonate cytidylyltransferase (B5QZC2; by sequence model)
- Salmonella gallinarum (strain 287/91 / NCTC 13346): kdsB, 3-deoxy-manno-octulosonate cytidylyltransferase (B5R8K5; by sequence model)
- Salmonella heidelberg (strain SL476): kdsB, 3-deoxy-manno-octulosonate cytidylyltransferase (B4TDQ5; by sequence model)
- Salmonella newport (strain SL254): kdsB, 3-deoxy-manno-octulosonate cytidylyltransferase (B4T152; by sequence model)
- Salmonella paratyphi A (strain AKU_12601): kdsB, 3-deoxy-manno-octulosonate cytidylyltransferase (B5BBP0; by sequence model)
- Salmonella paratyphi A (strain ATCC 9150 / SARB42): kdsB, 3-deoxy-manno-octulosonate cytidylyltransferase (Q5PGF5; by sequence model)
- Salmonella paratyphi B (strain ATCC BAA-1250 / SPB7): kdsB, 3-deoxy-manno-octulosonate cytidylyltransferase (A9N7U4; by sequence model)
- Salmonella paratyphi C (strain RKS4594): kdsB, 3-deoxy-manno-octulosonate cytidylyltransferase (C0PXV5; by sequence model)
- Salmonella schwarzengrund (strain CVM19633): kdsB, 3-deoxy-manno-octulosonate cytidylyltransferase (B4TRV0; by sequence model)
- Salmonella typhi: kdsB, 3-deoxy-manno-octulosonate cytidylyltransferase (Q8Z800; by sequence model)
- Salmonella typhimurium (strain LT2 / SGSC1412 / ATCC 700720): kdsB, 3-deoxy-manno-octulosonate cytidylyltransferase (Q8ZQC0; by sequence model)
- Serratia proteamaculans (strain 568): kdsB, 3-deoxy-manno-octulosonate cytidylyltransferase (A8GCI3; by sequence model)
- Shigella boydii serotype 18 (strain CDC 3083-94 / BS512): kdsB, 3-deoxy-manno-octulosonate cytidylyltransferase (B2TUG1; by sequence model)
- Shigella boydii serotype 4 (strain Sb227): kdsB, 3-deoxy-manno-octulosonate cytidylyltransferase (Q31YT2; by sequence model)
- Shigella dysenteriae serotype 1 (strain Sd197): kdsB, 3-deoxy-manno-octulosonate cytidylyltransferase (Q32E38; by sequence model)
- Shigella flexneri: kdsB, 3-deoxy-manno-octulosonate cytidylyltransferase (Q83LN8; by sequence model)
- Shigella flexneri serotype 5b (strain 8401): kdsB, 3-deoxy-manno-octulosonate cytidylyltransferase (Q0SWZ7; by sequence model)
- Shigella sonnei (strain Ss046): kdsB, 3-deoxy-manno-octulosonate cytidylyltransferase (Q3Z3K3; by sequence model)
- Sinorhizobium medicae (strain WSM419) (Ensifer medicae): kdsB, 3-deoxy-manno-octulosonate cytidylyltransferase (A6UF15; by sequence model)
- Sodalis glossinidius (strain morsitans): kdsB, 3-deoxy-manno-octulosonate cytidylyltransferase (Q2NUA2; by sequence model)
- Solibacter usitatus (strain Ellin6076): kdsB, 3-deoxy-manno-octulosonate cytidylyltransferase (Q01T78; by sequence model)
- Stenotrophomonas maltophilia (strain K279a): kdsB, 3-deoxy-manno-octulosonate cytidylyltransferase (B2FK23; by sequence model)
- Stenotrophomonas maltophilia (strain R551-3): kdsB, 3-deoxy-manno-octulosonate cytidylyltransferase (B4SQQ0; by sequence model)
- Synechococcus elongatus (strain ATCC 33912 / PCC 7942 / FACHB-805) (Anacystis nidulans R2): kdsB, 3-deoxy-manno-octulosonate cytidylyltransferase (Q31KU9; by sequence model)
- Synechococcus sp. (strain ATCC 27144 / PCC 6301 / SAUG 1402/1) (Anacystis nidulans): kdsB, 3-deoxy-manno-octulosonate cytidylyltransferase (Q5N120; by sequence model)
- Syntrophobacter fumaroxidans (strain DSM 10017 / MPOB): kdsB, 3-deoxy-manno-octulosonate cytidylyltransferase (A0LE62; by sequence model)
- Syntrophotalea carbinolica (strain DSM 2380 / NBRC 103641 / GraBd1) (Pelobacter carbinolicus): kdsB, 3-deoxy-manno-octulosonate cytidylyltransferase (Q3A370; by sequence model)
- Syntrophus aciditrophicus (strain SB): kdsB, 3-deoxy-manno-octulosonate cytidylyltransferase (Q2LY80; by sequence model)
- Teredinibacter turnerae (strain ATCC 39867 / T7901): kdsB, 3-deoxy-manno-octulosonate cytidylyltransferase (C5BL28; by sequence model)
- Thermodesulfovibrio yellowstonii (strain ATCC 51303 / DSM 11347 / YP87): kdsB, 3-deoxy-manno-octulosonate cytidylyltransferase (B5YGT5; by sequence model)
- Thioalkalivibrio sulfidiphilus (strain HL-EbGR7): kdsB, 3-deoxy-manno-octulosonate cytidylyltransferase (B8GR40; by sequence model)
- Thiobacillus denitrificans (strain ATCC 25259 / T1): kdsB, 3-deoxy-manno-octulosonate cytidylyltransferase (Q3SIR7; by sequence model)
- Tolumonas auensis (strain DSM 9187 / NBRC 110442 / TA 4): kdsB, 3-deoxy-manno-octulosonate cytidylyltransferase (C4L8W0; by sequence model)
- Trichlorobacter lovleyi (strain ATCC BAA-1151 / DSM 17278 / SZ) (Geobacter lovleyi): kdsB, 3-deoxy-manno-octulosonate cytidylyltransferase (B3EAK6; by sequence model)
- Variovorax paradoxus (strain S110): kdsB, 3-deoxy-manno-octulosonate cytidylyltransferase (C5CKW0; by sequence model)
- Verminephrobacter eiseniae (strain EF01-2): kdsB, 3-deoxy-manno-octulosonate cytidylyltransferase (A1WSH5; by sequence model)
- Vesicomyosocius okutanii subsp. Calyptogena okutanii (strain HA): kdsB, 3-deoxy-manno-octulosonate cytidylyltransferase (A5CVZ7; by sequence model)
- Vibrio campbellii (strain ATCC BAA-1116): kdsB, 3-deoxy-manno-octulosonate cytidylyltransferase (A7MV12; by sequence model)
- Vibrio cholerae serotype O1 (strain ATCC 39315 / El Tor Inaba N16961): kdsB, 3-deoxy-manno-octulosonate cytidylyltransferase (Q9KQX2; by sequence model)
- Vibrio cholerae serotype O1 (strain ATCC 39541 / Classical Ogawa 395 / O395): kdsB, 3-deoxy-manno-octulosonate cytidylyltransferase (A5F726; by sequence model)
- Vibrio cholerae serotype O1 (strain M66-2): kdsB, 3-deoxy-manno-octulosonate cytidylyltransferase (C3LNH9; by sequence model)
- Vibrio parahaemolyticus serotype O3:K6 (strain RIMD 2210633): kdsB, 3-deoxy-manno-octulosonate cytidylyltransferase (Q87R14; by sequence model)
- Vibrio vulnificus (strain CMCP6): kdsB, 3-deoxy-manno-octulosonate cytidylyltransferase (Q8DAU9; by sequence model)
- Vibrio vulnificus (strain YJ016): kdsB, 3-deoxy-manno-octulosonate cytidylyltransferase (Q7MJ10; by sequence model)
- Wigglesworthia glossinidia brevipalpis: kdsB, 3-deoxy-manno-octulosonate cytidylyltransferase (Q8D2V1; by sequence model)
- Wolinella succinogenes (strain ATCC 29543 / DSM 1740 / CCUG 13145 / JCM 31913 / LMG 7466 / NCTC 11488 / FDC 602W) (Vibrio succinogenes): kdsB, 3-deoxy-manno-octulosonate cytidylyltransferase (Q7M829; by sequence model)
- Xanthobacter versatilis: kdsB, 3-deoxy-manno-octulosonate cytidylyltransferase (A7IIM9; by sequence model)
- Xanthomonas campestris pv. campestris (strain 8004): kdsB, 3-deoxy-manno-octulosonate cytidylyltransferase (Q4UV63; by sequence model)
- Xanthomonas campestris pv. campestris (strain ATCC 33913 / DSM 3586 / NCPPB 528 / LMG 568 / P 25): kdsB, 3-deoxy-manno-octulosonate cytidylyltransferase (Q8P8W6; by sequence model)
- Xanthomonas campestris pv. campestris (strain B100): kdsB, 3-deoxy-manno-octulosonate cytidylyltransferase (B0RSI0; by sequence model)
- Xanthomonas citri pv. citri (strain 306): kdsB, 3-deoxy-manno-octulosonate cytidylyltransferase (Q8PKS3; by sequence model)
- Xanthomonas euvesicatoria pv. vesicatoria (strain 85-10) (Xanthomonas campestris pv. vesicatoria): kdsB, 3-deoxy-manno-octulosonate cytidylyltransferase (Q3BTC6; by sequence model)
- Xanthomonas oryzae pv. oryzae (strain KACC10331 / KXO85): kdsB, 3-deoxy-manno-octulosonate cytidylyltransferase (Q5H0H2; by sequence model)
- Xanthomonas oryzae pv. oryzae (strain MAFF 311018): kdsB, 3-deoxy-manno-octulosonate cytidylyltransferase (Q2P3E9; by sequence model)
- Xylella fastidiosa (strain 9a5c): kdsB, 3-deoxy-manno-octulosonate cytidylyltransferase (Q9PB46; by sequence model)
- Xylella fastidiosa (strain M12): kdsB, 3-deoxy-manno-octulosonate cytidylyltransferase (B0U330; by sequence model)
- Xylella fastidiosa (strain M23): kdsB, 3-deoxy-manno-octulosonate cytidylyltransferase (B2I6C4; by sequence model)
- Xylella fastidiosa (strain Temecula1 / ATCC 700964): kdsB, 3-deoxy-manno-octulosonate cytidylyltransferase (Q87BW1; by sequence model)
- Yersinia enterocolitica serotype O:8 / biotype 1B (strain NCTC 13174 / 8081): kdsB, 3-deoxy-manno-octulosonate cytidylyltransferase (A1JMK9; by sequence model)
- Yersinia pestis: kdsB, 3-deoxy-manno-octulosonate cytidylyltransferase (Q8ZGA4; by sequence model)
- Yersinia pestis (strain Pestoides F): kdsB, 3-deoxy-manno-octulosonate cytidylyltransferase (A4TN08; by sequence model)
- Yersinia pestis bv. Antiqua (strain Angola): kdsB, 3-deoxy-manno-octulosonate cytidylyltransferase (A9R7J3; by sequence model)
- Yersinia pestis bv. Antiqua (strain Antiqua): kdsB, 3-deoxy-manno-octulosonate cytidylyltransferase (Q1CA60; by sequence model)
- Yersinia pestis bv. Antiqua (strain Nepal516): kdsB, 3-deoxy-manno-octulosonate cytidylyltransferase (Q1CGH5; by sequence model)
- Yersinia pseudotuberculosis serotype I (strain IP32953): kdsB, 3-deoxy-manno-octulosonate cytidylyltransferase (Q66CH8; by sequence model)
- Yersinia pseudotuberculosis serotype IB (strain PB1/+): kdsB, 3-deoxy-manno-octulosonate cytidylyltransferase (B2KA34; by sequence model)
- Yersinia pseudotuberculosis serotype O:1b (strain IP 31758): kdsB, 3-deoxy-manno-octulosonate cytidylyltransferase (A7FJV8; by sequence model)
- Yersinia pseudotuberculosis serotype O:3 (strain YPIII): kdsB, 3-deoxy-manno-octulosonate cytidylyltransferase (B1JQT6; by sequence model)

Literature: PMID:5330266, PMID:11802716, PMID:19815542, PMID:19914588, PMID:19018107
